LYRM7: pathway-derived functional interactions
Reactome functional interaction network. Organism: Homo sapiens.

- LYRM7 acts on [catalysis, same complex, shared input] UQCRFS1.
- LYRM7 is acted on by [activation] HSCB, HSPA9.
- LYRM7 is acted on by [catalysis, shared input] FXN, ISCU, LYRM4, NFS1.